8-methyl-trans-dec-2-enoyl-ACP (cpd11506) in ModelSEED biochemistry

formula C22H39N2O8PRS, charge -1, mass 523.0

Formed in:
- 8-methyl-3-hydroxy-decanoyl-ACP <=> H2O + 8-methyl-trans-dec-2-enoyl-ACP (rxn05369, EC 4.2.1.0)
Consumed in:
- NADPH + H+ + 8-methyl-trans-dec-2-enoyl-ACP <=> NADP + 8-methyl-decanoyl-ACP (rxn05370, EC 1.3.1.0)
- NADH + H+ + 8-methyl-trans-dec-2-enoyl-ACP <=> NAD + 8-methyl-decanoyl-ACP (rxn05435, EC 1.3.1.0)